Relations between molecules in a Homo sapiens pathway from PathBank.
Pathway Commons derived these pairs by rule from the database's reactions. Any PMIDs belong to those reactions, and may not test the pair.

ATP is used to produce adenosine 5'-monophosphate, diphosphate(4-).

Genes (0): 
Small molecules (3): ATP; adenosine 5'-monophosphate; diphosphate(4-)

Pathway: Tigecycline Action Pathway